KCNG1 (Homo sapiens): relations recorded in Comparative Toxicogenomics Database
This database curates links between chemicals and genes. Its gene-to-gene pairs are inferred by rule, often only because both genes are linked to the same chemical, so the cited papers may not show a direct effect.

KCNG1 has its expression controlled by NOG [PMID 27188386].
KCNG1 is affected by 17beta-estradiol [PMID 17404688, 18191855, 20660070]; 2,3,7,8-tetrachlorodibenzodioxine [PMID 21802500]; 2-palmitoylglycerol [PMID 37199045]; Arsenic Trioxide [PMID 20458559]; CGP 52608 [PMID 28238834]; Copper [PMID 24690739]; N(alpha)-methyl-L-tryptophan [PMID 31054353]; acrylamide [PMID 32763439]; all-trans-retinoic acid [PMID 21934132, 23724009]; benzo[a]pyrene [PMID 21802500, 27901495, 30157460]; benzo[a]pyrene diol epoxide I [PMID 20382639]; benzo[e]pyrene [PMID 30157460]; bis(2-ethylhexyl) phthalate [PMID 31163220]; butanal [PMID 26079696]; cisplatin [PMID 27392435]; dexamethasone [PMID 25047013]; disulfiram [PMID 24690739]; dorsomorphin [PMID 27188386]; ethanol [PMID 31059573]; formaldehyde [PMID 27664576]; lamivudine [PMID 15784690]; methapyrilene [PMID 30157460]; methylmercury chloride [PMID 28001369]; nickel sulfate [PMID 22714537]; panobinostat [PMID 26272509, 27188386].
KCNG1 is affected by pentanal [PMID 26079696]; progesterone [PMID 17404688, 20660070, 21795739]; silicon dioxide [PMID 23806026]; sodium arsenite [PMID 34032870]; sunitinib [PMID 31533062]; trichostatin A [PMID 24935251, 26272509, 27188386]; valproic acid [PMID 23179753, 24383497, 24935251, 25979313, 26272509, 27188386 and 1 more]; zidovudine [PMID 15784690].
KCNG1 is in a complex with RORA.